Pathway figure: Illustration of osteoclasts differentiation
Paper: Siglec15 in blood system diseases: from bench to bedside. Yujia Fan, et al. Front Immunol. 2024;15(NA). PMC11652361, F2
Candidate Homo sapiens genes, from OCR of the figure and alias matching: CD44, SYK, TRAF6

Caption: Illustration of osteoclasts differentiation. Siglec-15 can bind CD44 on osteoclast precursors via the DAP 12-SYK signaling pathway, which interacts with the RANKL-RANK-TRAF 6 pathway, thereby amplifying the expression of downstream signaling molecules like ERK and PI3K-AKT
